Caption: Mapping of the signaling pathways. (A) mTOR signaling pathway related to WNT5A. (B) PI3K-AKT signaling pathway related to COL1A1. (C) ADPOCYTOKINE signaling pathway related to PPARGC1A.
Paper: Expression profiles of exosomal tRNA-derived fragments and their biological functions in lipomas. Yuxi Zhou, et al. Front Cell Dev Biol. 2022;10:942133. PMC9399354, F7
Pathway figure: Expression profiles of exosomal tRNA-derived fragments and their biological functions in lipomas
